One subsystem of OptFlux repository model Arabidopsis_core_model, a genome-scale metabolic model of Arabidopsis thaliana: 10 reactions and 12 genes.

1. ATase_h, EC 2.4.2.14
   H2O, water + 5-Phosphoribosyl 1-pyrophosphate + Glutamine → H+, proton + Diphosphate, Pyrophosphate + Glutamate + 5-Phospho-beta-D-ribosylamine  (chloroplast)
   Genes: ASE1 or ASE2 or ASE3

2. Adenylo-SCA lyase, EC 4.3.2.2
   H+, proton + 1-(5-Phosphoribosyl)-4-(N-succino-carboxamide)-5-aminoimidazole → Fumarate + 5-Amino-1-(5-Phospho-D-ribosyl)imidazole-4-carboxamide  (chloroplast)
   Genes: AT4G18440 or AT1G36280

3. AICAR formyltransferase, EC 2.1.2.3
   10-Formyltetrahydrofolate + 5-Amino-1-(5-Phospho-D-ribosyl)imidazole-4-carboxamide → 2 H+, proton + 5,6,7,8-Tetrahydrofolate + 5-phosphoribosyl-5-formamido-4-imidazole carboxamide  (chloroplast)
   Genes: AT2G35040

4. IMP cyclohydrolase, EC 3.5.4.10
   5-phosphoribosyl-5-formamido-4-imidazole carboxamide → H2O, water + Inosine 5-phosphate  (chloroplast)
   Genes: AT2G35040

5. FGAM synthase, EC 6.3.5.3
   H2O, water + Adenosine triphosphate + Glutamine + 5-Phospho-D-ribosyl-N-formylglycineamide → 2 H+, proton + Adenosine diphosphate + Orthophosphate + Glutamate + 5-Phospho-D-ribosyl-N-formylglycineamidine  (chloroplast)
   Genes: PUR4

6. FGAM cyclo-ligase, EC 6.3.3.1
   Adenosine triphosphate + 5-Phospho-D-ribosyl-N-formylglycineamidine → H+, proton + Adenosine diphosphate + Orthophosphate + 5-Aminoimidazole ribonucleotide  (chloroplast)
   Genes: PUR5

7. AIR carboxylase, EC 4.1.1.21
   CO2, carbon dioxide + 5-Aminoimidazole ribonucleotide → H+, proton + 4-Carboxyaminoimidazole ribonucleotide  (chloroplast)
   Genes: AT2G37690

8. SAICAR synthase, EC 6.3.2.6
   Adenosine triphosphate + Aspartate + 4-Carboxyaminoimidazole ribonucleotide → H+, proton + Adenosine diphosphate + Orthophosphate + 1-(5-Phosphoribosyl)-4-(N-succino-carboxamide)-5-aminoimidazole  (chloroplast)
   Genes: PUR7

9. PRA-Gly ligase, EC 6.3.4.13
   Adenosine triphosphate + Glycine + 5-Phospho-beta-D-ribosylamine → H+, proton + Adenosine diphosphate + Orthophosphate + 5-Phospho-D-ribosylglycineamide  (chloroplast)
   Genes: PUR2

10. GAR formyltransferase, EC 2.1.2.2
   10-Formyltetrahydrofolate + 5-Phospho-D-ribosylglycineamide → 2 H+, proton + 5,6,7,8-Tetrahydrofolate + 5-Phospho-D-ribosyl-N-formylglycineamide  (chloroplast)
   Genes: AT1G31220

Genes: ASE1, ASE2, ASE3, PUR2, AT1G31220, PUR4, PUR5, AT2G37690, PUR7, AT4G18440, AT1G36280, AT2G35040

Subsystem: IMP synthesis